L-homocysteine biosynthesis in Mycobacterium leprae (strain TN)

Class: Amino-acid biosynthesis

Sub-pathway: L-homocysteine from S-adenosyl-L-homocysteine
Step 1 of 1: Adenosylhomocysteinase, gene ahcY (ML0771), UniProt Q9CCJ4, EC 3.13.2.1
  S-adenosyl-L-homocysteine + H2O = L-homocysteine + adenosine [RHEA:21708]
  Cofactors: NAD(+)
  Location: Cytoplasm
  Function: May play a key role in the regulation of the intracellular concentration of adenosylhomocysteine.
  Evidence for the pathway: by sequence model
